# Lipoic acid metabolism
Organism: Homo sapiens
Source: KEGG-PC, pathway

Members (3):
- LIAS, LIPT1, LIPT2